L-threonine biosynthesis in Burkholderia mallei (strain NCTC 10247)

Class: Amino-acid biosynthesis

Sub-pathway: L-threonine from L-aspartate
Step 4 of 5: Homoserine kinase, gene thrB (BMA10247_A0338), UniProt A3MBA7, EC 2.7.1.39
  L-homoserine + ATP = O-phospho-L-homoserine + ADP + H(+) [RHEA:13985]
  Evidence for the pathway: by sequence model
